Pathway figure: Research progress on evodiamine, a bioactive alkaloid of Evodiae fructus: Focus on its anti-cancer activity and bioavailability (Review)
Paper: Research progress on evodiamine, a bioactive alkaloid of Evodiae fructus: Focus on its anti-cancer activity and bioavailability (Review). Chaodan Luo, et al. Exp Ther Med. 2021 Nov;22(5):1327. PMC8495584, F3
Automatic matches of the figure's words to Homo sapiens gene names (unchecked): BAX, MTOR, STAT3

Caption: Potential underlying mechanism of EVO on the induction of tumor cell apoptosis. EVO can induce apoptosis through caspase-dependent pathways by activating either caspase-8, 9 or 3, which decreases the expression of apoptosis suppressor Bcl-2 in tumor cells, whilst increasing the expression of the apoptosis inducer Bax. Activation of the caspase-independent apoptotic pathway is mediated by translocation of apoptosis-inducing factor into the nucleus. EVO exhibits apoptotic activity by inhibiting NF-κB activation, which inhibits the expression of downstream gene products cyclin D1 and Bcl-2. In addition, inactivation of the PI3K/AKT or PI3K/PKC signaling pathways decreases expression of the anti-apoptotic proteins SIRT1 and ERKs whilst increasing p53 expression. Generation of reactive oxygen species and nitric oxide also potentiates the function of p53 and p21, which can in turn mediate EVO-induced apoptosis. Arrows represent stimulatory effects, whilst dotted arrows represent translocation and T-lines represent inhibitory effects. EVO, evodiamine; PKC, protein kinase C; SIRT1, sirtuin 1.
